CD28 KO reverses lung blast injury by the PI3K/Akt/FoxO1 signaling pathway
CD28 Deficiency Ameliorates Blast Exposure-Induced Lung Inflammation, Oxidative Stress, Apoptosis, and T Cell Accumulation in the Lungs via the PI3K/Akt/FoxO1 Signaling Pathway. Yunen Liu, et al. Oxid Med Cell Longev. 2019;2019:4848560. PMC6745179, Figure 7

Schematic representation of CD28 KO reverses lung blast injury by the PI3K/Akt/FoxO1 signaling pathway. Blast exposure induces the phosphorylation of the PI3K protein, which activates the Akt protein in C57BL/6 mice. Once Akt is activated, it induces p-FoxO1, a downstream target protein of Akt, which is dephosphorylated to form FoxO1 that is transferred to the nucleus. Therefore, we hypothesize that FoxO1 upregulates the expressions of IL-1β, IL-6, TNF-α, NF-κB, CD44, active Caspase-8, CD163, MDA5, IREα, Bax, and Caspase-3 expression and downregulates the expressions of IL-10, SOD-1, and Bcl-2, which regulates inflammation, oxidative stress, and apoptosis, while CD28 KO might reduce PI3K/Akt phosphorylation and increase FoxO1 phosphorylation, which reverses blast exposure-induced lung injury. WT: C57BL/6 wild-type mice; CD28−/−: CD28 knockout mice.

Automatic matches of the figure's words to Homo sapiens gene names (unchecked): CD28, IL16, CD44, CD163, IL1B, BAX, CD2
